Reaction: H2O + Adenylyl-3',5'-adenosine <-> AMP + Adenosine (SABIO-RK)

Aeromonas hydrophila: Endoribonucleases producing other than XX-phosphomonoesters (EC 3.1.27), Q07465. Source: Relatedness of a periplasmic, broad-specificity RNase from Aeromonas hydrophila to RNase I of Escherichia coli and to a family of eukaryotic RNases (PMID 7685334).
  Adenylyl-3',5'-adenosine + H2O => Adenosine + AMP; rate law Michaelis-Menten; recombinant; 22 °C; concentration(unknown compound) 2e-06 katal l^-1, Km(Adenylyl-3',5'-adenosine) 0.0004 M, concentration(Adenylyl-3',5'-adenosine) 2.5e-05 to 0.0002 M, Vmax 6.167e-07 M s^-1
  Adenylyl-3',5'-adenosine + H2O => AMP + Adenosine; rate law Michaelis-Menten; recombinant; 22 °C; Km(Adenylyl-3',5'-adenosine) 8e-05 M, concentration(unknown compound) 2.667e-05 katal l^-1, concentration(Adenylyl-3',5'-adenosine) 2.5e-05 to 0.0002 M, Vmax 7.5e-07 M s^-1
Lactobacillus acidophilus: phosphodiesterase I (EC 3.1.4.1).
  H2O + Adenylyl-3',5'-adenosine => Adenosine + AMP; rate law Michaelis-Menten; pH 7.9, 37 °C; concentration(Adenylyl-3',5'-adenosine) 0 to 0.001 M, Km(Adenylyl-3',5'-adenosine) 0.00043 M, Vmax 0.03333 mol s^-1 g^-1